NAD Salvage (SMP0000850, PW000830)

Organism: Escherichia coli
Category: Metabolite Pathway / Metabolic

Summary
NAD molecules have a relatively short half-life. NAD can be degraded by enzymes, and the degraded NAD molecule can be recouped by NAD salvage cycles. NAD salvage cycles can be used for recycling degraded NAD products such as nicotinamide and nicotinamide D-ribonucleotide. NAD salvage cycles can also be used for absorption of exogenous NAD+. NAD reacts spontaneously with water resulting in the release of hydrogen ion, AMP and beta-nicotinamide D-ribonucleotide. This enzyme can either interact spontaneously with water resulting in the release of D-ribofuranose 5-phosphate, hydrogen ion and Nacinamide. On the other hand beta-nicotinamide D-ribonucleotide can also react with water through NMN amidohydrolase resulting in ammonium, and Nicotinate beta-D-ribonucleotide. Also it can interact with water spontaneously resulting in the release of phosphate resulting in a Nicotinamide riboside. Niacinamide interacts with water through a nicotinamidase resulting in a release of ammonium and nicotinic acid. Nicotinic acid interacts with water and phosphoribosyl pyrophosphate through an ATP driven nicotinate phosphoribosyltransferase resulting in the release of ADP, pyrophosphate and phosphate and nicotinate beta-D-ribonucleotide. Nicotinamide riboside interacts with an ATP driven NadR DNA-binding transcriptional repressor and NMN adenylyltransferase (Escherichia coli) resulting in a ADP, hydrogen ion and beta-nicotinamide D-ribonucleotide. The latter interacts with ATP and hydrogen ions through NadR DNA-binding transcriptional repressor and NMN adenylyltransferase resulting in pyrophosphate and NAD. Nicotinate beta-D-ribonucleotide is adenylated through the interaction with ATP and a hydrogen ion through a nicotinate-mononucleotide adenylyltransferase resulting in pyrophosphate and Nicotinic acid adenine dinucleotide. Nicotinic acid adenine dinucleotide interacts with L-glutamine and water through an ATP driven NAD synthease, NH3-dependent resulting in AMP, pyrophosphate, hydrogen ion, L-glutamic acid and NAD.

Reactions and transport
1. NADP + Water => Phosphate + NAD; in Cytosol
2. NAD + Water => β-nicotinamide D-ribonucleotide + Adenosine monophosphate + 2 Hydrogen Ion; spontaneous; in Cytosol
3. Water + β-nicotinamide D-ribonucleotide => Hydrogen Ion + Niacinamide + D-ribofuranose 5-phosphate; spontaneous
4. Water + Niacinamide => Nicotinic acid + Ammonium; enzyme: Pyrazinamidase/nicotinamidase (pncA); EC 3.5.1.-
5. Nicotinic acid + Adenosine triphosphate + Phosphoribosyl pyrophosphate + Water => Phosphate + nicotinate β-D-ribonucleotide + Adenosine diphosphate + Pyrophosphate; enzyme: Nicotinate phosphoribosyltransferase (pncB); EC 6.3.4.21; in Cytosol
6. Hydrogen Ion + nicotinate β-D-ribonucleotide + Adenosine triphosphate => Nicotinic acid adenine dinucleotide + Pyrophosphate; enzyme: Nicotinate-nucleotide adenylyltransferase (nadD); EC 2.7.7.18
7. L-Glutamine + Adenosine triphosphate + Nicotinic acid adenine dinucleotide + Water => NAD + Adenosine monophosphate + Hydrogen Ion + Pyrophosphate + L-Glutamic acid; enzyme: NAD synthetase, NH3-dependent (nadE); EC 6.3.1.5; in Cytosol
8. Water + β-nicotinamide D-ribonucleotide => Ammonium + nicotinate β-D-ribonucleotide; enzyme: NMN amidohydrolase (pncC); EC 3.5.1.42
9. Hydrogen Ion + β-nicotinamide D-ribonucleotide + Adenosine triphosphate => NAD + Pyrophosphate; enzyme: NadR DNA-binding transcriptional repressor and NMN adenylyltransferase (nadR)
10. β-nicotinamide D-ribonucleotide + Water => Phosphate + Nicotinamide riboside; in Cytosol
11. Nicotinamide riboside + Adenosine triphosphate => Adenosine diphosphate + Hydrogen Ion + β-nicotinamide D-ribonucleotide; enzyme: NadR DNA-binding transcriptional repressor and NMN adenylyltransferase (nadR); EC 2.7.7.1

Linked pathways
NAD Biosynthesis (SMP0000849) via NAD

Proteins
Transcriptional regulator nadR (nadR, P27278); Nicotinate phosphoribosyltransferase (pncB, P18133); NH(3)-dependent NAD(+) synthetase (nadE, P18843); Pyrazinamidase/nicotinamidase (pncA, P21369); Nicotinate-nucleotide adenylyltransferase (nadD, P0A752); NMN amidohydrolase (pncC, P0A6G3)

Metabolites
Adenosine diphosphate; Adenosine monophosphate; Adenosine triphosphate; Ammonium; D-ribofuranose 5-phosphate; Hydrogen Ion; L-Glutamic acid; L-Glutamine; NAD; NADP; Niacinamide; Nicotinamide riboside; Nicotinic acid; Nicotinic acid adenine dinucleotide; Phosphate; Phosphoribosyl pyrophosphate; Pyrophosphate; Water; nicotinate β-D-ribonucleotide; β-nicotinamide D-ribonucleotide

References
PMID 2841298, PMID 6445894, PMID 220211, PMID 7021549, PMID 2670682, PMID 8726014, PMID 9097039, PMID 2211655, PMID 8905232, PMID 9278503, PMID 7476170, PMID 9205837, PMID 16738553, PMID 3025172, PMID 7610040